Lysophospholipids
Homo sapiens, Comparative Toxicogenomics Database, MeSH D008246

Effects on cell and tissue processes:
- [mono-(2-ethylhexyl)phthalate affects glycerophospholipid biosynthetic process] which affects the abundance of Lysophospholipids, in Placenta, Trophoblasts, Cells, Cultured (PMID 30810372)
